foxi1 expression, increased leads to six1b expression, increased
Key event relationship 2437, AOP-Wiki
Upstream event: foxi1 expression, increased
Downstream event: six1b expression, increased

Taxa (evidence): zebrafish (high)
Life stages: Embryo (high)
Sex: Unspecific (high)

Part of:
- GSK3beta inactivation leading to increased mortality via defects in developing inner ear (AOP 410)

Description:
Increased foxi1 expression leads to increased six1b expression.

Weight of evidence:
The forkhead family member, foxi1 is an important player not only in the induction of the otic placode (Solomon et al., 2003) but also in the proper activation of differentiation pathways in the inner ear (Hans et al., 2004). Foxi1 transcription factor regulate six and eya gene expression during anamniote preplacodal induction. When foxi1 is knocked down, the ear anlagen is either entirely missing or greatly reduced (Solomon et al., 2003) and no expression of six1b is detectable (Bricaud et al., 2006). With loss-of-function experiment (Bricaud et al., 2006) demonstrated that foxi1 can regulate, directly or indirectly, six1b transcription in developing zebrafish inner ear. Six1b acts early in both hair cell and neuronal lineages. When six1b is overexpressed, not only are fewer neural progenitors formed but many of these progenitors do not go on to differentiate into neurons. Gain-of-function, together with the six1b loss-of-function results, suggest that six1b is necessary and sufficient for the normal formation of hair cells in the anterior macula, although it inhibits neuronal fate in the developing inner ear (Bricaud et al., 2006).

Biological plausibility:
Foxi1 is an early inducer of the otic placode and positively regulates the expression of six1b transcription factor.
- When foxi1 is knocked down, the ear anlagen is either entirely missing or greatly reduced (Solomon et al., 2003) and no expression of six1b is detectable in otocyst. Because, at 28 hpf, the lack of six1b expression could be secondary to the overall absence of the otic placode attributable to foxi1 loss-of-function, six1b expression was studied at either 28 hpf in embryos with less severe phenotype or at 16.5 hpf when the placode just arises. In both cases, no expression of six1b was detected (Bricaud et al., 2006).
- Overexpression of six1b during inner development was achieved by injecting a synthetic six1b mRNA at early stages. Such gain-of- function experiments gave the opposite phenotype to that seen after six1b loss-of-function. At 3 dpf, more hair cells are present. This overproduction of hair cells is detectable as early as 28 hpf, with an average of four hair cells observed instead of the two in wild-type embryos. (Bricaud et al., 2006) assayed for the presence of differentiated neurons at 3 dpf and neural precursors at 32 hpf with the neuronal markers HuC and neuroD, respectively. At 32 hpf in the six1b overexpressing embryos, fewer neuroD positive cells are detectable in the otic ganglion than in control embryos, suggesting that fewer neural progenitors are formed when six1b is overexpressed. At 3 dpf, the decrease in number of SAG neurons versus controls is even more dramatic. In extreme cases, SAG neurons are completely eliminated. These results indicate that, when six1b is overexpressed, not only are fewer neural progenitors formed but many ofthese progenitors do not go on to differentiate into neurons. In conclusion, these, together with the six1b loss-of-function results, suggest that six1b is necessary and sufficient for the normal formation of hair cells in the anterior macula, although it inhibits neuronal fate in the developing inner ear.

Empirical evidence:
No Data.

Uncertainties and inconsistencies:
Foxi1 gene is critical for zebrafish otic induction (Solomon et al., 2003), while it is not essential for this process in mice (Hulander et al., 2003).

Known modulating factors:
No Data.

Quantitative understanding:
No Data.

Response-response relationship:
No Data.

Time scale:
- Expression of zebrafish six1b in the Inner Ear and Neuromasts: Expression of six1b was observed in the developing inner ear and neuromasts of the lateral line until 96 hpf, the latest stage analyzed in this study. Transcripts of six1b were detected in all five sensory patches of the inner ear as well as in the semicircular canals. Detected first at 48 hpf, six1b expression in neuromasts of the midbody lateral line reached its peak at 72 hpf with stronger staining at the basal region of the neuromast, where bodies of hair cells are localized (Webb & Shirey, 2003).
- Expression of zebrafish six1b in Muscles: Since the beginning of segmentation six1b was expressed in the somites. At 72 hpf, the expression of six1b became more pronounced in the ventral somites with stronger staining in the most ventral cells. It continued in the pectoral fin and ventral abdomen muscle. Six1b expression was also found in the muscles of the eye and the lower jaw. (Bricaud et al., 2006).
- Temporal changes in gene expression and the emergence of sensory placode progenitors. As development proceeds gene expression domains sharpen through mutually repressive interactions; in the head region, the neural crest and placode precursor specific transcripts begin to be expressed at early neurula stages. Initially their boundaries are fuzzy, but gene expression resolves to distinct domains by late neurula (black dashed lines). NP: neural plate; NC: neural crest; PPR: preplacodal region; Epi: future epidermis. Right: diagram of an embryo at early neurula stages; dashed lines indicate the medial boundaries of non-neural transcripts (Lleras-Forero & Streit, 2012).

Feedback loops:
No Data.

Taxonomic applicability:
Data was provided for zebrafish (Bricaud et al., 2006; Lleras-Forero & Streit, 2012), mice and chick (Hulander et al., 2003; Lleras-Forero & Streit, 2012)

References:
Bricaud, O., Leslie, A. C., & Gonda, S. (2006). Development/Plasticity/Repair The Transcription Factor six1 Inhibits Neuronal and Promotes Hair Cell Fate in the Developing Zebrafish (Danio rerio) Inner Ear. Journal of Neuroscience, 26(41), 10438–10451. https://doi.org/10.1523/JNEUROSCI.1025-06.2006
Hans, S., Liu, D., & Westerfield, M. (2004). Pax8 and Pax2a function synergistically in otic specification, downstream of the Foxi1 and Dlx3b transcription factors. Development, 131(20), 5091–5102. https://doi.org/10.1242/dev.01346
Hulander, M., Kiernan, A., Blomqvist, S., Carlsson, P., Samuelsson, E., Johansson, B., Steel, K., & Enerbäck, S. (2003). Lack of pendrin expression leads to deafness and expansion of the endolymphatic compartment in inner ears of Foxi1null mutant mice 2013. Development, 130, 2013–2025. https://doi.org/10.1242/dev.00376
Lleras-Forero, L., & Streit, A. (2012). Development of the sensory nervous system in the vertebrate head: The importance of being on time. Current Opinion in Genetics and Development, 22(4), 315–322. https://doi.org/10.1016/j.gde.2012.05.003
Solomon, K. S., Kudoh, T., Dawid, I. B., & Fritz, A. (2003). Zebrafish foxi1 mediates otic placode formation and jaw development. Development, 130(5), 929–940. https://doi.org/10.1242/dev.00308
Webb, J. F., & Shirey, J. E. (2003). Postembryonic Development of the Cranial Lateral Line Canals and Neuromasts in Zebrafish. Developmental Dynamics, 228(3), 370–385. https://doi.org/10.1002/dvdy.10385